m7G5-pppR-mRNAs (cpd28511) in ModelSEED biochemistry

formula C16H22N5O20P4R2, charge -3; SMILES *OP(=O)([O-])O[C@H]1[C@@H](O)[C@H](*)O[C@@H]1COP(=O)([O-])OP(=O)([O-])OP(=O)([O-])OC[C@H]1O[C@@H](n2c[n+](C)c3c(=O)[nH]c(N)nc32)[C@H](O)[C@@H]1O

Synonyms: a 5'-(N7-methyl 5'-triphosphoguanosine)-(ribonucleotide)-[mRNA]

MetaCyc m7G5-pppR-mRNAs

Formed in:
- S-Adenosyl-L-methionine + G5-pppR-mRNAs <=> S-Adenosyl-homocysteine + m7G5-pppR-mRNAs (rxn20212, EC 2.1.1.56)
Consumed in:
- S-Adenosyl-L-methionine + m7G5-pppR-mRNAs <=> S-Adenosyl-homocysteine + H+ + m7G5-pppRm-mRNAs (rxn17421, EC 2.1.1.57)
- H2O + m7G5-pppR-mRNAs <=> 2 H+ + 7-Methylguanosine 5'-diphosphate + mRNAs-with-5-monophosphate (rxn23193, EC 3.6.1.62)
- H2O + m7G5-pppR-mRNAs <=> 2 H+ + 7-Methylguanosine 5'-phosphate + mRNAs-with-5-diphosphate (rxn23194, EC 3.6.1.59)
- H2O + m7G5-pppR-mRNAs <=> H+ + 7-Methylguanosine 5'-phosphate + CPD-8630 (rxn41044, EC 3.6.1.59)
- H2O + m7G5-pppR-mRNAs <=> 2 H+ + 7-Methylguanosine 5'-diphosphate + 5-P-purine-mRNAs (rxn42345, EC 3.6.1.62)
- H2O + m7G5-pppR-mRNAs <=> H+ + 7-Methylguanosine 5'-phosphate + a diphospho-5'-ribonucleotide-[mRNA] (rxn60183)